Receptor: ACVR1B+ACVR2B
Organism: Homo sapiens

Ligands in cell-cell communication lists:
1. GDF11 (Growth/differentiation factor 11): listed by CellChatDB (via LIANA), CellChatDB v2, CellPhoneDB (via LIANA), CellPhoneDB v5, Cellinker (via LIANA), ICELLNET (via LIANA), ICELLNET v2, LIANA consensus, OmniPath ligrecextra; GDF signalling; secreted signaling; KEGG: hsa04350; Signaling by Growth differentiation factor; ligand-receptor; Cytokine: TGF; PMID 22710174, 27481709, 16845371
2. MSTN (Growth/differentiation factor 8): listed by CellChatDB (via LIANA), CellChatDB v2, CellPhoneDB (via LIANA), CellPhoneDB v5, Cellinker (via LIANA), ICELLNET (via LIANA), ICELLNET v2, LIANA consensus, OmniPath ligrecextra; MSTN signalling; secreted signaling; KEGG: hsa04060; Signaling by Growth differentiation factor; ligand-receptor; Cytokine: TGF; stimulation; PMID 22710174, 29409020, 11459935
3. INHBA+INHBB: listed by CellChatDB (via LIANA), CellChatDB v2, CellPhoneDB (via LIANA), CellPhoneDB v5, ICELLNET (via LIANA), ICELLNET v2, LIANA consensus, OmniPath ligrecextra; ACTIVIN signalling; secreted signaling; Signaling by Inhibin/Activin; ligand-receptor; Cytokine: TGF; PMID 2457849, 22991378, 22710174, 8622651, 8721982
4. GDF1 (Embryonic growth/differentiation factor 1): listed by CellPhoneDB (via LIANA), CellPhoneDB v5, Cellinker (via LIANA), ICELLNET (via LIANA), ICELLNET v2, LIANA consensus, OmniPath ligrecextra; Signaling by Growth differentiation factor; ligand-receptor; Cytokine: TGF; PMID 22710174, 27481709, 17287255
5. GDF3 (Growth/differentiation factor 3): listed by CellPhoneDB (via LIANA), CellPhoneDB v5, Cellinker (via LIANA), ICELLNET (via LIANA), ICELLNET v2, LIANA consensus, OmniPath ligrecextra; Signaling by Growth differentiation factor; ligand-receptor; Cytokine: TGF; PMID 22710174, 27481709, 17287255
6. GDF10 (Growth/differentiation factor 10): listed by CellPhoneDB (via LIANA), CellPhoneDB v5, ICELLNET (via LIANA), ICELLNET v2, LIANA consensus, OmniPath ligrecextra; Signaling by Growth differentiation factor; ligand-receptor; Cytokine: TGF; PMID 22710174, 31416681, 17878607
7. INHBA (Inhibin beta A chain): listed by CellChatDB (via LIANA), CellChatDB v2, CellPhoneDB (via LIANA), ICELLNET (via LIANA), ICELLNET v2, OmniPath ligrecextra; ACTIVIN signalling; secreted signaling; KEGG: hsa04351; Cytokine: TGF; stimulation; PMID 8622651, 8721982
8. INHBB (Inhibin beta B chain): listed by CellChatDB (via LIANA), CellChatDB v2, CellPhoneDB (via LIANA), ICELLNET (via LIANA), ICELLNET v2, OmniPath ligrecextra; ACTIVIN signalling; secreted signaling; KEGG: hsa04353; Cytokine: TGF; PMID 8622651, 8721982
9. INHBC (Inhibin beta C chain): listed by CellChatDB (via LIANA), CellChatDB v2, LIANA consensus, OmniPath ligrecextra; ACTIVIN signalling; secreted signaling; KEGG: hsa04357
10. INHBE (Inhibin beta E chain): listed by CellChatDB (via LIANA), CellChatDB v2, LIANA consensus, OmniPath ligrecextra; ACTIVIN signalling; secreted signaling; KEGG: hsa04361
11. NODAL (Nodal homolog): listed by Cellinker (via LIANA), ICELLNET (via LIANA), ICELLNET v2, LIANA consensus; Cytokine: TGF; PMID 17878607
12. INHA (Inhibin alpha chain): listed by CellPhoneDB v5, OmniPath ligrecextra; Signaling by Inhibin/Activin; ligand-receptor; PMID 22710174, 22991378
13. BAMBI (BMP and activin membrane-bound inhibitor homolog): listed by OmniPath ligrecextra; inhibition
14. INHA+INHBA: listed by OmniPath ligrecextra
15. INHA+INHBB: listed by OmniPath ligrecextra
16. INHBA+INHA: listed by CellPhoneDB v5; Signaling by Inhibin/Activin; ligand-receptor; PMID 22710174, 22991378
17. INHBB+INHA: listed by CellPhoneDB v5; Signaling by Inhibin/Activin; ligand-receptor; PMID 22710174, 22991378